Pathway figure: Type 3 Innate Lymphoid Cells as Regulators of the Host-Pathogen Interaction
Paper: Type 3 Innate Lymphoid Cells as Regulators of the Host-Pathogen Interaction. Ana Valle-Noguera, et al. Front Immunol. 2021;12:748851. PMC8511434, F4
Automatic matches of the figure's words to Homo sapiens gene names (unchecked): STAT3, LCN2, TNF, RUNX3, STAT4, FFAR2, NLRP3

Caption: Role of ILC3s in the response against gut pathogens. The expression of RORα in ILC3s leads to intestinal fibrosis in a Crohn’s disease model of S. Typhimurium. At the same time, an up-regulation of RUNX3 expression in ILC3s promotes the IL-12/STAT4/IFN-γ signaling pathway, which is also involved in the fight against this pathogen. Cytokines produced by ILC3s promote the NFkB and STAT3 pathway, both of which are involved in the production of lipocalin-2 (LCN-2) by intestinal epithelial cells (IECs), inhibiting the growth of K. pneumoniae. The binding between LIGHT and its receptor HVEM in ILC3s promotes IFN-γ production which is involved in the defence against Y. enterocolitica. In the defence against C. difficile, acetate promotes the production of IL-1β in neutrophils via the FFAR2-NLRP3 inflammasome axis, activating ILC3s via IL-1R to produce IL-22.
